Reaction: beta-D-glucose 6-phosphate + UHPC-MONOMER = GLU-UHPC
Not balanced or not checked.
Compounds:
- beta-D-glucose 6-phosphate (MNXM1105856; chebi:58247), C6H11O9P, charge -2, SMILES O=P([O-])([O-])OC[C@H]1O[C@@H](O)[C@H](O)[C@@H](O)[C@@H]1O
- UHPC-MONOMER (MNXM722374; seedM:cpd29613)
- GLU-UHPC (MNXM525925; seedM:cpd29289)

The same reaction in each source database:
- ModelSEED: beta-D-Glucose 6-phosphate + UHPC-MONOMER = GLU-UHPC

Names: UHPC-RXN.c

Source identifiers: ModelSEED rxn29940
MetaNetX MNXR179106
